Pyridoxine 5'-phosphate biosynthesis in Geotalea uraniireducens (strain Rf4) (Geobacter uraniireducens)

Class: Cofactor biosynthesis

Sub-pathway: pyridoxine 5'-phosphate from D-erythrose 4-phosphate
Step 5 of 5: Pyridoxine 5'-phosphate synthase, gene pdxJ (Gura_2729), UniProt A5G535, EC 2.6.99.2
  3-amino-2-oxopropyl phosphate + 1-deoxy-D-xylulose 5-phosphate = pyridoxine 5'-phosphate + phosphate + 2 H2O + H(+) [RHEA:15265]
  Location: Cytoplasm
  Evidence for the pathway: by sequence model
